A biochemical reaction

## Equation
Linoleate + Oxygen <=> 9(S)-HPODE

## Compounds
  Oxygen (C00007, O2)
  Linoleate (C01595, C18H32O2)
  9(S)-HPODE (C14827, C18H32O4)

## Substrate-product pairs
  Linoleate / 9(S)-HPODE (RC00561)

## Pathways
  Linoleic acid metabolism (map00591)

The reaction described above: linoleate:oxygen 9-oxidoreductase
KEGG reaction R07057

## Enzymes
  linoleate 9S-lipoxygenase (EC 1.13.11.58)

## Orthologs
  linoleate 9S-lipoxygenase (LOX1_5, K15718): Arabidopsis LOX1, LOX5

## Cross-references
  RHEA: 30294
